A KEGG BRITE hierarchy

Membrane-bound pattern recognition receptors:
Toll-like receptors
  K05398 TLR1, CD281; toll-like receptor 1
  K10159 TLR2, CD282; toll-like receptor 2
  K05401 TLR3, CD283; toll-like receptor 3
  K10160 TLR4, CD284; toll-like receptor 4
  K10168 TLR5; toll-like receptor 5
  K10169 TLR6, CD286; toll-like receptor 6
  K05404 TLR7; toll-like receptor 7
  K10170 TLR8, CD288; toll-like receptor 8
  K10161 TLR9, CD289; toll-like receptor 9
  K10171 TLR10, CD290; toll-like receptor 10
  K14142 TLR11; toll-like receptor 11
  K18807 TLR12; toll-like receptor 12
  K18808 TLR13; toll-like receptor 13
C-type lectin receptors
  K10069 CLEC1A; C-type lectin domain family 1 member A
  K10070 CLEC1B; C-type lectin domain family 1 member B
  K10071 CLEC2B; C-type lectin domain family 2 member B
  K10072 CLEC2D; C-type lectin domain family 2 member D
  K10057 CLEC4A, CD367; C-type lectin domain family 4 member A
  K06723 CLEC4C, CLECSF11, CLECSF7, CD303; C-type lectin domain family 4 member C
  K10058 CLEC4D, MCL, CD368; C-type lectin domain family 4 member D
  K10059 CLEC4E, MINCLE; C-type lectin domain family 4 member E
  K10061 CLEC4G; C-type lectin superfamily 4 member G
  K06563 CLEC4L_M, DC-SIGN, CD209, CD299; C-type lectin domain family 4 member L/M
  K10073 CLEC5A; C-type lectin domain family 5 member A
  K17514 CLEC6A, DECTIN2; C-type lectin domain family 6 member A
  K10074 CLEC7A, DECTIN1, CD369; C-type lectin domain family 7 member A
  K17515 CLEC9A, CD370; C-type lectin domain family 9 member A
  K06721 CLEC10A, CLECSF13, CLECSF14, CD301; C-type lectin domain family 10 member A
  K17516 CLEC12A, CD371; C-type lectin domain family 12 member A
  K17517 CLEC12B; C-type lectin domain family 12 member B
  K06559 LY75, CD205; lymphocyte antigen 75
  K06560 MRC, CD206, CD280; mannose receptor, C type
  K06561 CD207; CD207 antigen
  K08763 OLR1; oxidised low-density lipoprotein receptor 1

Cytoplasmic pattern recognition receptors:
NOD-like receptors
  K08727 NOD1, CARD4; nucleotide-binding oligomerization domain-containing protein 1
  K10165 NOD2, CARD15; nucleotide-binding oligomerization domain-containing protein 2
  K22614 NLRC3, NOD3; NLR family CARD domain-containing protein 3
  K12805 NLRC4, CARD12; NLR family CARD domain-containing protein 4
  K22615 NLRC5, NOD4; NLR family CARD domain containing 5
  K12653 NLRX1; NLR family member X1
  K08060 CIITA; MHC class II transactivator [EC:2.7.11.1]
  K12807 NAIP, BIRC1; baculoviral IAP repeat-containing protein 1
  K12798 NLRP1, CARD7; NACHT, LRR and PYD domains-containing protein 1
  K19409 NLRP2; NACHT, LRR and PYD domains-containing protein 2
  K12800 NLRP3, PYPAF1; NACHT, LRR and PYD domains-containing protein 3
  K22265 NLRP4; NACHT, LRR and PYD domains-containing protein 4
  K22626 NLRP5; NACHT, LRR and PYD domains-containing protein 5
  K20863 NLRP6, NALP6; NACHT, LRR and PYD domains-containing protein 6
  K20864 NLRP7, NALP7; NACHT, LRR and PYD domains-containing protein 7
  K22662 NLRP8, NALP8; NACHT, LRR and PYD domains-containing protein 8
  K22663 NLRP9, NALP9; NACHT, LRR and PYD domains-containing protein 9
  K22266 NLRP10; NACHT, LRR and PYD domains-containing protein 10
  K22664 NLRP11, NALP11; NACHT, LRR and PYD domains-containing protein 11
  K20865 NLRP12; NACHT, LRR and PYD domains-containing protein 12
  K22665 NLRP13, NALP13; NACHT, LRR and PYD domains-containing protein 13
  K22666 NLRP14, NALP14; NACHT, LRR and PYD domains-containing protein 14
RIG-I-like receptors
  K12646 RIGI, DDX58; ATP-dependent RNA helicase DDX58 [EC:5.6.2.6]
  K12647 IFIH1, MDA5; interferon-induced helicase C domain-containing protein 1 [EC:5.6.2.6]
  K12649 DHX58, LGP2; ATP-dependent RNA helicase DHX58 [EC:5.6.2.6]

This hierarchy is Pattern Recognition Receptors.
KEGG BRITE hierarchy ko04054
